Organism: Homo sapiens

Regulation collected from pathway and interaction resources:
- Binding partners, no direction known: ACAD11 [HINT, HuRI, IntAct; PMID 33961781, 35271311, 32296183]; AKNA [DOMINO, Lit-BM-17, SPIKE; PMID 16000308]; CD2 [DOMINO, ELM, HINT, HPRD, IntAct, LMPID, Lit-BM-17, SPIKE; PMID 10404223, 12426371, 15105431, 16000308, 9843987, 9741631, 16189514]; DDX23 [HINT, IntAct, SPIKE; PMID 17353931, 33961781, 35271311, 17145710]; EFTUD2 [HINT, IntAct, SPIKE; PMID 17353931, 33961781, 35271311, 17145710]; KHDRBS1 [DOMINO, SPIKE; PMID 15105431]; MAGED1 [DOMINO, IntAct, Lit-BM-17, SPIKE; PMID 16000308]; NEDD4 [DOMINO, HINT, Lit-BM-17, SPIKE; PMID 15105431, 16000308]; PRPF6 [HINT, HPRD, IntAct, Lit-BM-17, SPIKE; PMID 10788320, 15840814, 17353931, 33961781, 34133714, 35271311, 38467876, 38467877, 22365833, 27173435, 17145710]; PRPF8 [HINT, IntAct, SPIKE; PMID 17353931, 33961781, 35271311, 38467876, 38467877, 17145710]; PSMF1 [DOMINO, HPRD, LMPID, Lit-BM-17, SPIKE; PMID 16000308]; RBM12 [DOMINO, SPIKE; PMID 16000308]; SF1 [DOMINO, SPIKE; PMID 15105431]; SF3B4 [DOMINO, HINT, SPIKE; PMID 15105431, 34133714]; SFPQ [DOMINO, HINT, SPIKE; PMID 15105431, 34133714]; SNRNP200 [HINT, IntAct, SPIKE; PMID 17353931, 33961781, 35271311, 17145710]; SNRNP40 [HINT, IntAct, SPIKE; PMID 17353931, 33961781, 35271311, 17145710]; SNRPA [DOMINO, HINT, SPIKE; PMID 15105431, 35271311]; SNRPB [DOMINO, HINT, HPRD, HuRI, IntAct, LMPID, Lit-BM-17, SPIKE; PMID 15105431, 16000308, 33961781, 34133714, 35271311, 25416956, 31515488, 32296183]; SNRPF [HINT, IntAct, SPIKE; PMID 17353931, 33961781, 35271311, 17145710]; SNRPG [HINT, SPIKE; PMID 17353931, 33961781, 17145710]; SNRPN [DOMINO, HINT, IntAct, SPIKE; PMID 15105431, 33961781, 34133714]; SYNJ1 [DOMINO, SPIKE; PMID 15105431]; TXNL4A [HINT, HPRD, IntAct, Lit-BM-17, SPIKE; PMID 15840814, 17467737, 24781215, 33961781, 34133714, 35271311]; USP39 [HINT, IntAct, SPIKE; PMID 17353931, 19615732, 33961781, 35271311, 17145710]; WBP11 [DOMINO, HPRD, LMPID, Lit-BM-17, SPIKE; PMID 16000308]; ZNHIT2 [HuRI, IntAct; PMID 32296183]

Intercellular roles and location: intracellular

Target: CD2BP2
Identifier: O95400
Protein name: CD2 antigen cytoplasmic tail-binding protein 2